MNXR144987: gamma-F420-0:gamma-L-glutamate ligase

Reaction: GDP + coenzyme ferredoxin 420-1 + phosphate = GTP + coenzyme ferredoxin 420-0 + L-glutamate
Not balanced or not checked.

The same reaction in each source database:
- ModelSEED rxn10525 (gamma-F420-0:gamma-L-glutamate ligase; GF4GL-0): L-Glutamate + GTP + coenzyme ferredoxin 420-0 = Phosphate + GDP + H+ + coenzyme ferredoxin 420-1
